CBSS-246196.1.peg.364 (SEED subsystem)

Functional roles, each with the reactions it catalyses.

3-ketoacyl-CoA thiolase (EC 2.3.1.16)
  2 Acetyl-CoA <=> CoA + Acetoacetyl-CoA (rxn00178)
  Acetyl-CoA + Propionyl-CoA <=> CoA + 2-Methylacetoacetyl-CoA (rxn00676)
  Acetyl-CoA + Butyryl-CoA <=> CoA + 3-Oxohexanoyl-CoA (rxn00874)
  Acetyl-CoA + Octanoyl-CoA <=> CoA + 3-Oxodecanoyl-CoA (rxn02680)
  Acetyl-CoA + Myristoyl-CoA <=> CoA + 3-Oxopalmitoyl-CoA (rxn02804)
  Acetyl-CoA + Decanoyl-CoA <=> CoA + 3-Oxododecanoyl-CoA (rxn03243)
  Acetyl-CoA + Hexanoyl-CoA <=> CoA + 3-Oxooctanoyl-CoA (rxn03248)
  Acetyl-CoA + Lauroyl-CoA <=> CoA + 3-Oxotetradecanoyl-CoA (rxn06510)
3-oxoacyl-[acyl-carrier protein] reductase (EC 1.1.1.100)
  NADP + 2 H+ + R-3-hydroxypalmitoyl-acyl-carrierprotein- <=> NADPH + 3-oxohexadecanoyl-acp (rxn05336)
  NADP + D-3-Hydroxyhexanoyl-[acp] <=> NADPH + 3-Oxohexanoyl-[acp] (rxn05337)
  NADP + (R)-3-Hydroxydecanoyl-[acyl-carrier protein] <=> NADPH + H+ + 3-oxodecanoyl-acp (rxn05338)
  NADP + (R)-3-Hydroxybutanoyl-[acyl-carrier protein] <=> NADPH + Acetoacetyl-ACP (rxn05339)
  NADP + D-3-Hydroxydodecanoyl-[acp] <=> NADPH + 3-oxododecanoyl-acp (rxn05340)
  NADP + (R)-3-Hydroxyoctanoyl-[acyl-carrier protein] <=> NADPH + H+ + 3-oxooctanoyl-acp (rxn05341)
  NADP + HMA <=> NADPH + 3-oxotetradecanoyl-acp (rxn05342)
  NADPH + H+ + 4-methyl-3-oxo-hexanoyl-ACP <=> NADP + 4-methyl-3-hydroxy-hexanoyl-ACP (rxn05360)
  NADPH + H+ + 6-methyl-3-oxo-octanoyl-ACP <=> NADP + 6-methyl-3-hydroxy-octanoyl-ACP (rxn05364)
  NADPH + H+ + 8-methyl-3-oxo-decanoyl-ACP <=> NADP + 8-methyl-3-hydroxy-decanoyl-ACP (rxn05368)
  NADPH + H+ + 10-methyl-3-oxo-dodecanoyl-ACP <=> NADP + 10-methyl-3-hydroxy-dodecanoyl-ACP (rxn05372)
  NADPH + H+ + 12-methyl-3-oxo-tetra-decanoyl-ACP <=> NADP + 12-methyl-3-hydroxy-tetra-decanoyl-ACP (rxn05376)
  NADPH + H+ + 14-methyl-3-oxo-hexa-decanoyl-ACP <=> NADP + 14-methyl-3-hydroxy-hexa-decanoyl-ACP (rxn05380)
  NADPH + H+ + 5-methyl-3-oxo-hexanoyl-ACP <=> NADP + 5-methyl-3-hydroxy-hexanoyl-ACP (rxn05385)
  NADPH + H+ + 7-methyl-3-oxo-octanoyl-ACP <=> NADP + 7-methyl-3-hydroxy-octanoyl-ACP (rxn05389)
  NADPH + H+ + 9-methyl-3-oxo-decanoyl-ACP <=> NADP + 9-methyl-3-hydroxy-decanoyl-ACP (rxn05393)
  NADPH + H+ + 11-methyl-3-oxo-dodecanoyl-ACP <=> NADP + 11-methyl-3-hydroxy-dodecanoyl-ACP (rxn05397)
  NADPH + H+ + 13-methyl-3-oxo-tetra-decanoyl-ACP <=> NADP + 13-methyl-3-hydroxy-tetra-decanoyl-ACP (rxn05401)
  NADPH + H+ + 15-methyl-3-oxo-hexa-decanoyl-ACP <=> NADP + 15-methyl-3-hydroxy-hexa-decanoyl-ACP (rxn05405)
  NADPH + H+ + 4-methyl-3-oxo-pentanoyl-ACP <=> NADP + 4-methyl-3-hydroxy-pentanoyl-ACP (rxn05410)
  NADPH + H+ + 6-methyl-3-oxo-heptanoyl-ACP <=> NADP + 6-methyl-3-hydroxy-heptanoyl-ACP (rxn05414)
  NADPH + H+ + 8-methyl-3-oxo-nonanoyl-ACP <=> NADP + 8-methyl-3-hydroxy-nonanoyl-ACP (rxn05418)
  NADPH + H+ + 10-methyl-3-oxo-undecanoyl-ACP <=> NADP + 10-methyl-3-hydroxy-undecanoyl-ACP (rxn05422)
  NADPH + H+ + 12-methyl-3-oxo-tridecanoyl-ACP <=> NADP + 12-methyl-3-hydroxy-tridecanoyl-ACP (rxn05426)
  NADPH + H+ + 14-methyl-3-oxo-pentadecanoyl-ACP <=> NADP + 14-methyl-3-hydroxy-pentadecanoyl-ACP (rxn05430)
  NADPH + H+ + 3-Oxooctodecanoyl-ACP <=> NADP + 3-Hydroxyoctodecanoyl-ACP (rxn05461)

Class: Clustering-based subsystems > Fatty acid metabolic cluster